Pathway figure: Working model of PKS5-mediated  signaling processes relative to the core  signaling pathway
Paper: SOS2-LIKE PROTEIN KINASE5, an SNF1-RELATED PROTEIN KINASE3-Type Protein Kinase, Is Important for Abscisic Acid Responses in Arabidopsis through Phosphorylation of ABSCISIC ACID-INSENSITIVE5. Xiaona Zhou, et al. Plant Physiol. 2015 Jun;168(2):659-676. PMC4453773, F9

Caption: Working model of PKS5-mediated signaling processes relative to the core signaling pathway. A simplified model for PKS5/CIPK11/SnRK3.22-mediated signaling relative to SnRK2- and SnRK1-mediated signaling processes is shown. When challenged by abiotic stresses (i.e. high salt or drought), endogenous or Ca2+ significantly increases, which is a requirement for the establishment of adaptive responses in plants. When bound to , PYL receptors inhibit clade A PP2Cs. The inhibition of PP2Cs in turn leads to SnRK2 or SnRK1 activation. Activated SnRK2s or SnRK1s mediate signaling through the phosphorylation of downstream effectors (ABI5 or ABFs). Once activated by unknown upstream proteins, PKS5 is able to positively modulate signaling at least partly via the phosphorylation of ABI5 at Ser-42. The complex of Ca2+-C2-DOMAIN ABSCISIC ACID-RELATED PROTEIN (CARs)-PYLs may facilitate the signaling in plants. Arrows depict activation, and intersecting lines indicate inhibition. Abiotic stresses and adaptive responses are shown in semitransparent format. The core signaling pathway is circled with pink dotted lines. The activation of PKS5 by likely undergoes cross talk at other levels (dotted lines). For a detailed description, see “Discussion.”
